A KEGG ortholog group

[Functional classification]
- KEGG Orthology (KO) > Brite Hierarchies > Protein families: signaling and cellular processes > Domain-containing proteins not elsewhere classified
- Domain-containing proteins not elsewhere classified > Other domain-containing proteins > FERM domain-containing proteins

Name of this ortholog: FERM and PDZ domain-containing protein 2
KEGG ortholog K23955
Symbol: FRMPD2

[Genes in model organisms]
- Homo sapiens (human): FRMPD2
- Mus musculus (house mouse): Frmpd2
- Rattus norvegicus (rat): Frmpd2
- Danio rerio (zebrafish): ptpn20, frmpd2

[References]
- Stenzel N et al. PDZ-domain-directed basolateral targeting of the peripheral membrane protein FRMPD2 in epithelial cells. J Cell Sci 122:3374-84 (2009) doi:10.1242/jcs.046854
